PDSS2, prenyl (decaprenyl) diphosphate synthase, subunit 2 (Macaca mulatta)
============================================================

Lipid-related gene in the LIPID MAPS Proteome Database (LMP014509). Gene ID 698357. UniProt F7B491.

Alternate names: decaprenyl-diphosphate synthase subunit 2;
Map Location: chromosome:4
KEGG pathways: Terpenoid backbone biosynthesis
GO function: trans-hexaprenyltranstransferase activity (IEA); trans-octaprenyltranstransferase activity (IEA)
GO process: isoprenoid biosynthetic process (IEA); protein heterotetramerization (IEA); regulation of body fluid levels (IEA)
GO component: mitochondrion (IEA)
Domains: Isoprenoid synthase domain; Polyprenyl synthetase; Polyprenyl synthetase-related